Relations of Homo sapiens OR14C36 in Comparative Toxicogenomics Database, through Pathway Commons
Gene-to-gene relations here were derived automatically, often by joining two papers through a shared chemical. They need not mean that one gene acts on the other.

OR14C36 is affected by CGP 52608 [PMID 28238834]; aflatoxin B1 [PMID 27153756]; benzo[a]pyrene [PMID 27901495].
OR14C36 is in a complex with RORA.